# EXT1/EXT2
Type: complex
Organism: Homo sapiens
Identifier: SIGNOR-C51
Members: EXT1, EXT2

Curated causal relations that act on it:
EXT1 (Exostosin-1) is a component of EXT1/EXT2 (complex).
  Evidence (PMID 11518722; Homo sapiens): Biochemical analysis shows that ext1 and ext2 are type ii transmembrane glycoproteins and form a golgi-localized hetero-oligomeric complex that catalyzes the polymerization of hs

EXT2 (Exostosin-2) is a component of EXT1/EXT2 (complex).
  Evidence (PMID 11518722; Homo sapiens): Biochemical analysis shows that ext1 and ext2 are type ii transmembrane glycoproteins and form a golgi-localized hetero-oligomeric complex that catalyzes the polymerization of hs